Aquaporin-1 (AQP1, UniProt P29972)

Organism: Homo sapiens

Transport
Water: Cytosol => Extracellular Space; transporter in Kidney, Basal Cell Membrane
Water: Extracellular Space => Cytosol; transporter in Apical cell membrane

Function
Forms a water-specific channel that provides the plasma membranes of red cells and kidney proximal tubules with high permeability to water, thereby permitting water to move in the direction of an osmotic gradient